A biochemical reaction

Equation:
CTP + N-Trimethyl-2-aminoethylphosphonate <=> Diphosphate + CMP-N-trimethyl-2-aminoethylphosphonate

Compounds:
- Diphosphate (C00013, H4P2O7)
- CTP (C00063, C9H16N3O14P3)
- CMP-N-trimethyl-2-aminoethylphosphonate (C05674, C14H27N4O10P2)
- N-Trimethyl-2-aminoethylphosphonate (C06459, C5H15NO3P)

Substrate-product pairs:
- CMP-N-trimethyl-2-aminoethylphosphonate / N-Trimethyl-2-aminoethylphosphonate (RC00002)

Pathways:
- Phosphonate and phosphinate metabolism (map00440)
- Metabolic pathways (map01100)

Name of this reaction: CTP:choline-phosphate cytidylyltransferase
KEGG reaction R02590

Enzymes:
- choline-phosphate cytidylyltransferase (EC 2.7.7.15)

Orthologs:
- choline-phosphate cytidylyltransferase (PCYT1, K00968): human PCYT1A, PCYT1B; budding yeast PCT1; Arabidopsis CCT1, CCT2
